N(7)-methylguanine-tRNA biosynthesis in Treponema pallidum subsp. pallidum (strain SS14)

Class: tRNA modification

Member: tRNA (guanine-N(7)-)-methyltransferase, gene trmB (TPASS_0464), UniProt B2S360, EC 2.1.1.33
  guanosine(46) in tRNA + S-adenosyl-L-methionine = N(7)-methylguanosine(46) in tRNA + S-adenosyl-L-homocysteine [RHEA:42708]
  Function: Catalyzes the formation of N(7)-methylguanine at position 46 (m7G46) in tRNA.
  Evidence for the pathway: by sequence model
